Type: protein
Organism: Homo sapiens

Curated causal relations that act on it:
1. creatine (small molecule) up-regulates the activity of [this protein] by chemical activation.
  Evidence (PMID 18502307; Homo sapiens): Creatine kinase catalyses the reversible transphosphorylation of creatine by ATP. In the cell, creatine kinase isoenzymes are specifically localized at strategic sites of ATP consumption to efficiently regenerate ATP in situ via phosphocreatine or at sites of ATP generation to build-up a phosphocreatine pool.
2. ABL1 (Tyrosine-protein kinase ABL1) stabilizes [this protein] by phosphorylation at Tyr153 (ASKIRSGyFDERYVL).
  Evidence (PMID 30174304; Homo sapiens, BT-474 cell): Here, we show that oncogenic HER2 tyrosine kinase signaling induces phosphorylation of mitochondrial creatine kinase 1 (MtCK1) on tyrosine 153 (Y153) in an ABL-dependent manner in breast cancer cells. Y153 phosphorylation, which is commonly upregulated in HER2+ breast cancers, stabilizes MtCK1 to increase the phosphocreatine energy shuttle and promote proliferation.

Regulated entity: CKMT1A
Identifier: P12532
Protein name: Creatine kinase U-type, mitochondrial